2,2-bis(4-hydroxyphenyl)-1,1,1-trichloroethane
Gallus gallus, Comparative Toxicogenomics Database, MeSH C404910

2,2-bis(4-hydroxyphenyl)-1,1,1-trichloroethane binds to protein:
- ESR1 (PMID 11162928)

Interactions in context:
- 2,2-bis(4-hydroxyphenyl)-1,1,1-trichloroethane inhibits the reaction [[6-fluorotestosterone co-treated with Norgestrel] binds to and results in increased activity of AR protein] (PMID 33049310)
- 2,2-bis(4-hydroxyphenyl)-1,1,1-trichloroethane binds to and results in increased activity of ESR1 protein (PMID 33049310)
